# hsa-miR-1180-3p

Organism: Homo sapiens
Source: miRTarBase
Content: experimentally tested microRNA to target interactions; genes are those of the organism named

Repressed targets with strong evidence (3):
- CDYL (chromodomain Y like): Luciferase reporter assay, Western blotting, qRT-PCR; PMID 32321304
- TNIP2 (TNFAIP3 interacting protein 2): Luciferase reporter assay; PMID 27044843
- TCEAL1 (transcription elongation factor A like 1): ChIP-seq, Flow, Immunofluorescence, qRT-PCR, Western blot (site CCTTGCCTGCCAGAGTGGGTCA); PMID 25447520

Weak evidence from CLASH, PMID 23622248 (48):
ACTG1, ATIC, BAMBI, BAZ2A, C6orf62, COP1, CSK, DHX8, EZR, FUT7, GPI, GRHPR, H1-4, H2BC12, H2BC18, HPS4, KHSRP, KLC4, MAZ, MCM6, MKNK2, MT-ND5, PCBP1, POLR2I, PRRC2A,
PSMD1, RACK1, RPL19, RPL27A, RPL35, RPL4, RPLP1, SRSF4, STIP1, SYNRG, TAF3, TBX1, THOC2, TPR, TRAP1, TSPAN9, TUBB, USP5, USP9X, VPS35L, ZBED11, ZCCHC14, ZMIZ1

Weak evidence from HITS-CLIP, PMID 19536157 (3):
ADAMTS1 COX6B1 METTL21A

Weak evidence from HITS-CLIP, PMID 23824327 (4):
DUSP22 FANCA MDM4 SUMO2

Weak evidence from PAR-CLIP, PMID 20371350 (5):
- EIF1 (eukaryotic translation initiation factor 1)
- SACK1C (scaffolding CK1 anchoring protein C)
- G3BP1 (G3BP stress granule assembly factor 1)
- BCL2L2-PABPN1 (BCL2L2-PABPN1 readthrough)
- UTP15 (UTP15 small subunit processome component)

Weak evidence from PAR-CLIP, PMID 23446348 (1):
ZSWIM6

Weak evidence from PAR-CLIP, PMID 23592263 (1):
- KANSL1 (KAT8 regulatory NSL complex subunit 1)

Weak evidence from PAR-CLIP, PMID 26701625 (1):
CASTOR2

Weak evidence from PAR-CLIP, PMID 27292025 (2):
KMT2A, STIM1
